RHEA:67164: melleolide F + bromide + FADH2 + O2 = 6'-bromomelleolide F + FAD + 2 H2O

Left side:
- melleolide F: CHEBI:167712; formula C23H30O6, charge 0; SMILES Cc1cc(O)cc(O)c1C(=O)O[C@@H]1C[C@]2(C)[C@H]3CC(C)(C)C[C@H]3C=C(CO)[C@]12O
- bromide: CHEBI:15858; formula Br, charge -1; SMILES [Br-]
- FADH2 [FADH2(2−)]: CHEBI:58307; formula C27H33N9O15P2, charge -2; SMILES Cc1cc2c(cc1C)N(C[C@H](O)[C@H](O)[C@H](O)COP(=O)([O-])OP(=O)([O-])OC[C@H]1O[C@@H](n3cnc4c(N)ncnc43)[C@H](O)[C@@H]1O)c1[nH]c(=O)[nH]c(=O)c1N2
- O2 [dioxygen]: CHEBI:15379; formula O2, charge 0; SMILES O=O
Right side:
- 6'-bromomelleolide F: CHEBI:167714; formula C23H29BrO6, charge 0; SMILES Cc1c(Br)c(O)cc(O)c1C(=O)O[C@@H]1C[C@]2(C)[C@H]3CC(C)(C)C[C@H]3C=C(CO)[C@]12O
- FAD [FAD(3−)]: CHEBI:57692; formula C27H30N9O15P2, charge -3; SMILES Cc1cc2nc3c(=O)[n-]c(=O)nc-3n(C[C@H](O)[C@H](O)[C@H](O)COP(=O)([O-])OP(=O)([O-])OC[C@H]3O[C@@H](n4cnc5c(N)ncnc54)[C@H](O)[C@@H]3O)c2cc1C
- 2 x H2O [water]: CHEBI:15377; formula H2O, charge 0; SMILES O
Reaction SMILES (left to right): [H][C@]12CC(C)(C)C[C@@]1([H])/C=C(/CO)[C@]1(O)[C@H](OC(=O)C3=C(C)C=C(O)C=C3O)C[C@]21C.[Br-].CC1=CC2=C(C=C1C)N(C[C@H](O)[C@H](O)[C@H](O)COP(=O)([O-])OP(=O)([O-])OC[C@H]1O[C@@H](N3C=NC4=C3N=CN=C4N)[C@H](O)[C@@H]1O)C1=C(N2)C(=O)NC(=O)N1.O=O>>[H][C@]12CC(C)(C)C[C@@]1([H])/C=C(/CO)[C@]1(O)[C@H](OC(=O)C3=C(C)C(Br)=C(O)C=C3O)C[C@]21C.CC1=CC2=C(C=C1C)N(C[C@H](O)[C@H](O)[C@H](O)COP(=O)([O-])OP(=O)([O-])OC[C@H]1O[C@@H](N3C=NC4=C3N=CN=C4N)[C@H](O)[C@@H]1O)C1=NC(=O)[N-]C(=O)C1=N2.[H]O[H].[H]O[H]
Status: approved, chemically balanced.

Enzymes curated in Swiss-Prot (1 proteins, 1 organisms):
- Armillaria mellea (Honey mushroom) (Agaricus melleus): armH4, Flavin-dependent halogenase armH4 (A0A0U3AL34; physiological direction left-to-right; experimental; PMID:26655762)

Literature: PMID:26655762
